Biosynthesis of steroids in mammals
Biosynthesis and Industrial Production of Androsteroids. Rituraj Batth, et al. Plants (Basel). 2020 Sep;9(9):1144. PMC7570361, F1

Overview of the biosynthesis of steroids in mammals. This overview combines the classic pathway (in blue) and the backdoor pathway (in red). In the classic pathway, cholesterol is converted into pregnenolone through cleavage of the side chain, followed by multiple steps towards testosterone synthesis. 3β-hydroxysteroid dehydrogenase type 2 (HSD3B2) converts Δ5 steroids to Δ4 steroids. In humans, production of testosterone is favored through 17OH-pregnenolone, as the catalytic efficiency of CYP17A1 is largely higher with this derivative than with 17OH-progesterone. The backdoor pathway bypasses production of dehydroepiandrosterone and androstenedione. Actions of 5α-reductase of type 1 (SRD5A1) and 3α-hydroxysteroid dehydrogenase (AKR1C4) lead to production of androsterone, the major androsteroid of this pathway.

Automatic matches of the figure's words to Homo sapiens gene names (unchecked): CYP11A1, HSD3B2, CYP17A1, SRD5A1, HSD17B3, AKR1C3, SRD5A2, HSD17B6
